Ligand: ST6GAL1
Organism: Homo sapiens
Protein name: Beta-galactoside alpha-2,6-sialyltransferase 1

Receptors in cell-cell communication lists:
1. CD22 (B-cell receptor CD22): listed by CellTalkDB, Cellinker (via LIANA), ConnectomeDB2025, LIANA consensus, LRdb, NicheNet v2, connectomeDB2020; plasma membrane ligand; PMID 1717156
2. EGFR (Epidermal growth factor receptor): listed by CellTalkDB, ConnectomeDB2025, LIANA consensus, NicheNet v2; PMID 29402301